OR5K1 (olfactory receptor, family 5, subfamily K, member 1)
Signalling relations curated in SPIKE. Organism: Homo sapiens.

- Member of: Olfactory receptors-F5 (family)